A KEGG ortholog group

## Reactions catalysed
- Pyruvate + Thiamin diphosphate <=> 2-(alpha-Hydroxyethyl)thiamine diphosphate + CO2 (R00014)
- Pyruvate + CoA + NAD+ <=> Acetyl-CoA + CO2 + NADH + H+ (R00209)
- Pyruvate + Enzyme N6-(lipoyl)lysine <=> [Dihydrolipoyllysine-residue acetyltransferase] S-acetyldihydrolipoyllysine + CO2 (R01699)
- 2-(alpha-Hydroxyethyl)thiamine diphosphate + Enzyme N6-(lipoyl)lysine <=> [Dihydrolipoyllysine-residue acetyltransferase] S-acetyldihydrolipoyllysine + Thiamin diphosphate (R03270)

## Pathways
- Glycolysis / Gluconeogenesis (map00010)
- Citrate cycle (TCA cycle) (map00020)
- Pyruvate metabolism (map00620)
- Lipoic acid metabolism (map00785)
- Metabolic pathways (map01100)
- Biosynthesis of secondary metabolites (map01110)
- Microbial metabolism in diverse environments (map01120)
- Carbon metabolism (map01200)
- 2-Oxocarboxylic acid metabolism (map01210)

## Modules
- Pyruvate oxidation, pyruvate => acetyl-CoA (M00307)

## Functional classification
- Enzymes > 1. Oxidoreductases > 1.2  Acting on the aldehyde or oxo group of donors > 1.2.4  With a disulfide as acceptor > 1.2.4.1  pyruvate dehydrogenase (acetyl-transferring)
- Enzymes of 2-oxocarboxylic acid metabolism [br01601.html] > 2-Oxoacid oxidizing enzymes

Name of this ortholog: pyruvate dehydrogenase E1 component
KEGG ortholog K00163
Symbol: aceE
EC: 1.2.4.1

## Genes in model organisms
- Escherichia coli K-12 MG1655: aceE
- Mycobacterium tuberculosis H37Rv: aceE
- Pseudomonas aeruginosa PAO1: aceE

## Cross-references
- COG: COG2609
- GO: 0004739

## References
- Tian J et al. Mycobacterium tuberculosis appears to lack alpha-ketoglutarate dehydrogenase and encodes pyruvate dehydrogenase in widely separated genes. Mol Microbiol 57:859-68 (2005) doi:10.1111/j.1365-2958.2005.04741.x
- Reed LJ et al. Reconstitution of the Escherichia coli pyruvate dehydrogenase complex. Proc Natl Acad Sci U S A 72:3068-72 (1975) PMID:1103138
